Relations of Homo sapiens LINC01572 in Comparative Toxicogenomics Database, through Pathway Commons

LINC01572 is affected by N-Nitrosopyrrolidine [PMID 32234424]; O-methyleugenol [PMID 32234424].